EYA4 (eyes absent homolog 4 (Drosophila))
Signalling relations curated in SPIKE. Organism: Homo sapiens.

- Member of: EYA (family)
- Interacts with: SIX1 (Y2H) [PMID 15492887]; SIX3 [PMID 19606496]